hexadecenoic acid
Paracyclopina nana, Comparative Toxicogenomics Database, MeSH C093821

Effects on cell and tissue processes:
- [2,2',4,4'-tetrabromodiphenyl ether affects unsaturated fatty acid biosynthetic process] which affects the abundance of hexadecenoic acid, in Body Regions (PMID 27825063)
